Complex: Bbc3-Bcl2l1-Tp53 complex
Organism: Mus musculus
Source: CORUM 5.0

Subunits:
1. Bbc3
2. Bcl2l1
3. Tp53